Reaction: leucocyanidin:NADP+ 4-oxidoreductase
KEGG reaction R03636

[Equation]
Leucocyanidin + NADP+ <=> Taxifolin + NADPH + H+

[Compounds]
NADPH (C00005, C21H30N7O17P3)
NADP+ (C00006, C21H29N7O17P3)
H+ (C00080, H)
Taxifolin (C01617, C15H12O7)
Leucocyanidin (C05906, C15H14O7)

[Substrate-product pairs]
NADPH / NADP+ (RC00001)
Taxifolin / Leucocyanidin (RC00235)

[Pathways]
Flavonoid biosynthesis (map00941)
Metabolic pathways (map01100)
Biosynthesis of secondary metabolites (map01110)

[Enzymes]
dihydroflavonol 4-reductase (EC 1.1.1.219)

[Orthologs]
bifunctional dihydroflavonol 4-reductase/flavanone 4-reductase (DFR, K13082): Arabidopsis DFR

[Comment]
dihydrokaempferol 4-reductase
